Nfkbid (MGI:MGI:3041243)
GO-CAM causal activity model. Organism: Mus musculus.

Annotated activities:
- Nfkbid has NF-kappaB binding; input Nfkb1; occurs in thymocyte [PMID 11931770]
- Nfkbid acts causally upstream of or within positive regulation of thymocyte apoptotic process [PMID 11931770]
- Nfkbid acts causally upstream of or within negative regulation of canonical NF-kappaB signal transduction [PMID 11931770]
- Nfkbid acts causally upstream of or within negative regulation of T cell differentiation in thymus [PMID 11931770]
- Nfkbid has protein binding; input Relb; occurs in thymocyte [PMID 11931770]
Other statements:
- Nfkbid (located in nucleus (part of thymocyte)) [PMID 11931770]